Equation: propanoate + acetyl-CoA = propanoyl-CoA + acetate
Left side:
- propanoate [propionate]: CHEBI:17272; formula C3H5O2, charge -1; SMILES CCC(=O)[O-]
- acetyl-CoA [acetyl-CoA(4−)]: CHEBI:57288; formula C23H34N7O17P3S, charge -4; SMILES CC(=O)SCCNC(=O)CCNC(=O)[C@H](O)C(C)(C)COP(=O)([O-])OP(=O)([O-])OC[C@H]1O[C@@H](n2cnc3c(N)ncnc32)[C@H](O)[C@@H]1OP(=O)([O-])[O-]
Right side:
- propanoyl-CoA [propionyl-CoA(4−)]: CHEBI:57392; formula C24H36N7O17P3S, charge -4; SMILES CCC(=O)SCCNC(=O)CCNC(=O)[C@H](O)C(C)(C)COP(=O)([O-])OP(=O)([O-])OC[C@H]1O[C@@H](n2cnc3c(N)ncnc32)[C@H](O)[C@@H]1OP(=O)([O-])[O-]
- acetate: CHEBI:30089; formula C2H3O2, charge -1; SMILES CC(=O)[O-]
Reaction SMILES (left to right): CCC(=O)[O-].CC(=O)SCCNC(=O)CCNC(=O)[C@H](O)C(C)(C)COP(=O)([O-])OP(=O)([O-])OC[C@H]1O[C@@H](N2C=NC3=C2N=CN=C3N)[C@H](O)[C@@H]1OP(=O)([O-])[O-]>>CCC(=O)SCCNC(=O)CCNC(=O)[C@H](O)C(C)(C)COP(=O)([O-])OP(=O)([O-])OC[C@H]1O[C@@H](N2C=NC3=C2N=CN=C3N)[C@H](O)[C@@H]1OP(=O)([O-])[O-].CC(=O)[O-]
Status: approved, chemically balanced.

Enzymes curated in Swiss-Prot (2 proteins, 2 organisms):
- Anaerostipes caccae (strain DSM 14662 / CCUG 47493 / JCM 13470 / NCIMB 13811 / L1-92): ANACAC_01149 (B0MC58; physiological direction right-to-left; experimental; PMID:16385128)
- Roseburia hominis (strain DSM 16839 / JCM 17582 / NCIMB 14029 / A2-183): RHOM_13820 (G2SYC0; physiological direction right-to-left; experimental; PMID:16385128)

Enzyme classification: EC 2.8.3.1, propionate CoA-transferase
Gene Ontology function: GO:0018729 propionate CoA-transferase activity
Cross-references: MetaCyc PROPIONATE-COA-TRANSFERASE-RXN; KEGG R00928
Comment: Published in: Stadtman, E.R. Acyl-coenzyme A synthesis by phosphotransacetylase and coenzyme A transphorase. Fed. Proc. 11 (1952) 291.
Rhea entry RHEA:23520.
